Compound: Paraoxon
KEGG compound C06606
Also called: O,O-Diethyl-O-p-nitrophenylphosphoric acid

[Properties]
Formula: C10H14NO6P
Exact mass: 275.0559
Mol weight: 275.19

[Reactions]
Parathion + [Reduced NADPH---hemoprotein reductase] + Oxygen <=> Paraoxon + [Oxidized NADPH---hemoprotein reductase] + Sulfur + H2O (R05259, EC 1.14.14.1)
Paraoxon + H2O <=> Diethylphosphoric acid + 4-Nitrophenol (R05548, EC 3.1.8.1)
Parathion <=> Paraoxon (R08579, EC 1.14.-.-)

[Pathways]
Aminobenzoate degradation (map00627)
Microbial metabolism in diverse environments (map01120)

[Comment]
Same as: D10529

[Cross-references]
CAS: 311-45-5
PubChem: 8832
ChEBI: 27827
NIKKAJI: J5.657J
